ALG1L2 (Homo sapiens): relations recorded in Comparative Toxicogenomics Database

ALG1L2 is affected by 2-palmitoylglycerol [PMID 37199045]; all-trans-retinoic acid [PMID 33167477]; aristolochic acid A [PMID 33212167].